2-bromo-12,13-dihydro-5-indolo(2,3-a)pyrrolo(3,4-c)carbazole-5,7(6H)-dione
Homo sapiens, Comparative Toxicogenomics Database, MeSH C521501

Interactions in context:
- 2-bromo-12,13-dihydro-5-indolo(2,3-a)pyrrolo(3,4-c)carbazole-5,7(6H)-dione promotes the reaction [MRK 003 results in decreased phosphorylation of and results in increased activity of RB1 protein] (PMID 19318552)

Effects on cell and tissue processes:
- 2-bromo-12,13-dihydro-5-indolo(2,3-a)pyrrolo(3,4-c)carbazole-5,7(6H)-dione inhibits the reaction [HBEGF protein results in increased wound healing, spreading of cells], in Esophagus, Cell Line, Transformed (PMID 31616959)
